MNXR149475: ent-Kaur-16-en-19-oate,NADPH:oxygen oxidoreductase (hydroxylating)

Reaction: H(+) + ent-kaur-16-en-19-oate + O2 + NADPH = NADP(+) + ent-7alpha-hydroxykaur-16-en-19-oate + H2O
Mass and charge balanced.
Compounds:
- H(+) (MNXM1; mnx:PROTON), H, charge 1, SMILES [H+]
- ent-kaur-16-en-19-oate (MNXM728350; chebi:57297), C20H29O2, charge -1, SMILES C=C1C[C@@]23CC[C@H]4[C@@](C)(CCC[C@@]4(C)C(=O)[O-])[C@@H]2CC[C@@H]1C3
- O2 (MNXM735438; chebi:15379), O2, charge 0, SMILES O=O
- NADPH (MNXM738702; chebi:57783), C21H26N7O17P3, charge -4, SMILES NC(=O)C1=CN([C@@H]2O[C@H](COP(=O)([O-])OP(=O)([O-])OC[C@H]3O[C@@H](N4C=NC5=C4N=CN=C5N)[C@H](OP(=O)([O-])[O-])[C@@H]3O)[C@@H](O)[C@H]2O)C=CC1
- NADP(+) (MNXM5; chebi:58349), C21H25N7O17P3, charge -3, SMILES NC(=O)C1=CC=C[N+]([C@@H]2O[C@H](COP(=O)([O-])OP(=O)([O-])OC[C@H]3O[C@@H](N4C=NC5=C4N=CN=C5N)[C@H](OP(=O)([O-])[O-])[C@@H]3O)[C@@H](O)[C@H]2O)=C1
- ent-7alpha-hydroxykaur-16-en-19-oate (MNXM731920; chebi:57298), C20H29O3, charge -1, SMILES C=C1C[C@]23C[C@H]1CC[C@H]2[C@]1(C)CCC[C@@](C)(C(=O)[O-])[C@H]1C[C@@H]3O
- H2O (WATER; mnx:WATER), H2O, charge 0, SMILES [H]O[H]
EC numbers: 1.14.13.79 (Transferred entry: 1.14.14.107)

The same reaction in each source database:
- ModelSEED rxn04168 (ent-Kaur-16-en-19-oate,NADPH:oxygen oxidoreductase (hydroxylating); R06294; ent-kaur-16-en-19-oate,NADPH:oxygen oxidoreductase (hydroxylating); ent-kaurenoate monooxygenase): NADPH + O2 + H+ + Kaurenic acid = H2O + NADP + (-)-Kaur-16-en-7beta-ol-19-oic acid
